Reaction: beta-Casomorphin (1-6) (MNXM152651) + L-isoleucine (MNXM728337) = Casomorphin (MNXM729547) + H2O (WATER)
Mass and charge balanced.

The same reaction in each source database:
- BiGG: L-Isoleucine + Beta-casomorphin (1-6) = H2O H2O + Beta-casomorphin

Names: RE0936

Source identifiers: BiGG RE0936C, BiGG RE0936E
MetaNetX MNXR103492
